SNF8 (SNF8, ESCRT-II complex subunit, homolog (S. cerevisiae))
Signalling relations curated in SPIKE. Organism: Homo sapiens.

- Interacts with: VPS25 (Y2H) [PMID 16189514, 17145710]; NIF3L1 (Y2H) [PMID 16189514, 17145710]; ELL (IP) [PMID 19819239]; POLR2A (IP) [PMID 19819239]; DVL2 (Y2H) [PMID 16189514, 17145710]; MCM2 (Y2H) [PMID 19819239]